The non-mevalonate pathway; stages III to V
Isoprenoid precursor biosynthesis offers potential targets for drug discovery against diseases caused by apicomplexan parasites. William N. Hunter. Curr Top Med Chem. ;11(16):2048-2059. PMC3466564, F4
